PIPOX (pipecolic acid oxidase)
Signalling relations curated in SPIKE. Organism: Homo sapiens.

Interacts with: ODF2L (Y2H) [PMID 16169070, 17145710]